STAM/STAM2 (Signal Transducing Adaptor Molecule (SH3 domain and ITAM motif))
Signalling relations curated in SPIKE. Organism: Homo sapiens.
These proteins mediate downstream signaling of cytokine receptors and also play a role in ER to Golgi trafficking by interacting with the coat protein II complex

Family with members: STAM2, STAM